EC 4.1.1.34: dehydro-L-gulonate decarboxylase

Other names: 3-dehydro-L-gulonate carboxy-lyase; keto-L-gulonate decarboxylase
Class: Lyases (EC 4.-.-.-) > Carbon-carbon lyases (EC 4.1.-.-) > Carboxy-lyases (EC 4.1.1.-)
Reaction catalysed:
- 3-dehydro-L-gulonate + H(+) = L-xylulose + CO2
Rhea reactions: 3-dehydro-L-gulonate + H(+) = L-xylulose + CO2 (RHEA:11084)
Cofactors recorded on its proteins: Zn(2+) (6)

Swiss-Prot proteins (6 in 6 organisms):
- Bos taurus (Bovine): C29H11orf54 (Q2HJH3)
- Homo sapiens (Human): BKGD (Q9H0W9)
- Mus musculus (Mouse): Bkgd (Q91V76)
- Rattus norvegicus (Rat): Bkgd (Q5U2Q3)
- Xenopus laevis (African clawed frog): bkgd (Q6GME2)
- Xenopus tropicalis (Western clawed frog) (Silurana tropicalis): bkgd (Q28GJ2)
